Alternative nuclear cap-binding complex
Organism: Homo sapiens
Complex Portal accession: CPX-3624
Also called: alternative cap complex; CBC
Assembly: Heterodimer

Binds co-transcriptionally to the 5-prime, m7GpppG-cap (m7G-cap) structures of RNA polymerase II transcripts (mainly pre-mRNAs and some asRNAs and lincRNAs). Required for mRNA export from the nucleus (by way of binding to TREX complex). Possibly required for RNA interference (by way of binding asRNAs and lincRNAs) and splicing (by way of binding to exon-junction complex). Also binds serrate (SRRT/ARS2, Q9BXP5) which is associated with suppression of poly-A tail formation in histone 3-prime end pre-mRNA processing (by comparison with classic CBC, CPX-1427). Does not appear to bind snRNAs. By way of comparison with classic CBC, alternative CBC is probably replaced by the cytoplasmic cap-binding complex eIF4F by binding to importin complex. Importin-complex-bound CBC gets reimported into the nucleus for reuse.

Properties: NCBP3 directly binds the capped RNAs via its N-terminal RNA recognition motif (RRM). NCBP1 cannot bind RNA directly.

Gene Ontology: RNA-mediated post-transcriptional gene silencing (GO:0035194); RNA 7-methylguanosine cap binding (GO:0000340); mRNA export from nucleus (GO:0006406); cytoplasm (GO:0005737); snRNA export from nucleus (GO:0006408); mRNA transcription from RNA polymerase II promoter (GO:0042789); mRNA binding (GO:0003729); nuclear cap binding complex (GO:0005846); nucleus (GO:0005634); snRNA binding (GO:0017069); defense response to virus (GO:0051607)

Components:
1. NCBP1 (Nuclear cap-binding protein subunit 1, UniProt Q09161), 1 copy
2. NCBP3 (Nuclear cap-binding protein subunit 3, UniProt Q53F19), 1 copy

Evidence: physical interaction evidence used in manual assertion (ECO:0000353); intact:EBI-20623751
References: PMID 29703953, PMID 24354960